Reaction: CMP + an N-acetyl-alpha-neuraminyl-(2->3)-beta-D-galactosyl-(1->3)-[(alpha-N-acetylneuraminyl-(2->6)]-N-acetyl-alpha-D-galactosaminyl-R = CMP-N-acetyl-beta-neuraminate + an N-acetyl-alpha-neuraminyl-(2->3)-beta-D-galactosyl-(1->3)-N-acetyl-alpha-D-galactosaminyl derivative
Not balanced or not checked.
Compounds:
- CMP (MNXM1103302; chebi:60377), C9H12N3O8P, charge -2, SMILES NC1=NC(=O)N([C@@H]2O[C@H](COP(=O)([O-])[O-])[C@@H](O)[C@H]2O)C=C1
- an N-acetyl-alpha-neuraminyl-(2->3)-beta-D-galactosyl-(1->3)-[(alpha-N-acetylneuraminyl-(2->6)]-N-acetyl-alpha-D-galactosaminyl-R (MNXM92720; metacycM:ALPHA-N-DIACETYLNEURAMINYL-23-BETA-D-ETC), C36H56N3O27*, charge -2, SMILES [*]O[C@H]1O[C@H](CO[C@]2(C(=O)[O-])C[C@H](O)[C@@H](NC(C)=O)[C@H]([C@H](O)[C@H](O)CO)O2)[C@H](O)[C@H](O[C@@H]2O[C@H](CO)[C@H](O)[C@H](O[C@]3(C(=O)[O-])C[C@H](O)[C@@H](NC(C)=O)[C@H]([C@H](O)[C@H](O)CO)O3)[C@H]2O)[C@H]1NC(C)=O
- CMP-N-acetyl-beta-neuraminate (MNXM1103953; chebi:57812), C20H29N4O16P, charge -2, SMILES CC(=O)N[C@H]1[C@H]([C@H](O)[C@H](O)CO)O[C@](OP(=O)([O-])OC[C@H]2O[C@@H](N3C=CC(N)=NC3=O)[C@H](O)[C@@H]2O)(C(=O)[O-])C[C@@H]1O
- an N-acetyl-alpha-neuraminyl-(2->3)-beta-D-galactosyl-(1->3)-N-acetyl-alpha-D-galactosaminyl derivative (MNXM734033; chebi:139596), C25H40N2O19*, charge -1, SMILES [*]O[C@H]1O[C@H](CO)[C@H](O)[C@H](O[C@@H]2O[C@H](CO)[C@H](O)[C@H](O[C@]3(C(=O)[O-])C[C@H](O)[C@@H](NC(C)=O)[C@H]([C@H](O)[C@H](O)CO)O3)[C@H]2O)[C@H]1NC(C)=O

The same reaction in each source database:
- MetaCyc: CMP-N-acetyl-beta-neuraminate + an N-acetyl-alpha-neuraminyl-(2->3)-beta-D-galactosyl-(1->3)-N-acetyl-alpha-D-galactosaminyl-R => an N-acetyl-alpha-neuraminyl-(2->3)-beta-D-galactosyl-(1->3)-[(alpha-N-acetylneuraminyl-(2->6)]-N-acetyl-alpha-D-galactosaminyl-R + CMP + H+
- ModelSEED: CMP-N-acetylneuraminate + alpha-N-acetylneuraminyl-(2->3)-beta-D-galactosyl-(1->3)-N-acetyl-D-galactosaminyl-R = CMP + H+ + alpha-N-acetylneuraminyl-(2->3)-beta-D-galactose-(1->3)-(alpha-N-acetylneuraminyl-(2->6))-N-acetyl-D-galactosaminyl-R

Names: alpha-N-acetylneuraminyl-2,3-beta-galactosyl-1,3-N-acetyl-galactosaminide alpha-2,6-sialyltransferase; (alpha-N-acetylneuraminyl-2,3-beta-galactosyl-1,3)-N-acetyl-galactosaminide 6-alpha-sialyltransferase; 2.4.99.7-RXN.c; CMP-N-acetylneuraminate:(alpha-N-acetylneuraminyl-2,3-beta-D-galactosyl-1,3)-N-acetyl-D-galactosaminide alpha-2,6-N-acetylneuraminyl-transferase; CMP-N-acetylneuraminate:N-acetyl-alpha-neuraminyl-(2->3)-beta-D-galactosyl-(1->3)- N-acetyl-D-galactosaminide galactosamine-6-alpha-N-acetylneuraminyltransferase; SIAT7; ST6GALNAC; alpha-N-acetylneuraminyl-2,3-beta-galactosyl-1,3-N-acetylgalactosaminide 6-alpha-sialyltransferase; cytidine monophosphoacetylneuraminate-(alpha-N-acetylneuraminyl-2,3-beta-galactosyl-1,3)-N-acetylgalactosaminide-alpha-2,6-sialyltransferase; sialyltransferase
EC numbers: 2.4.3.7 (alpha-N-acetylneuraminyl-2,3-beta-galactosyl-1,3-N-acetylgalactosaminide 6-alpha-sialyltransferase); 2.4.99.7 (Transferred entry: 2.4.3.7)
Source identifiers: MetaCyc 2.4.99.7-RXN, ModelSEED rxn17636
MetaNetX MNXR115172
